RHEA:16133: N(1)-acetylspermine + O2 + H2O = N(1)-acetylspermidine + 3-aminopropanal + H2O2

Left side:
- N(1)-acetylspermine [N1-acetylsperminium(3+)]: CHEBI:58101; formula C12H31N4O, charge 3; SMILES CC(=O)NCCC[NH2+]CCCC[NH2+]CCC[NH3+]
- O2 [dioxygen]: CHEBI:15379; formula O2, charge 0; SMILES O=O
- H2O [water]: CHEBI:15377; formula H2O, charge 0; SMILES O
Right side:
- N(1)-acetylspermidine [N1-acetylspermidinium(2+)]: CHEBI:58324; formula C9H23N3O, charge 2; SMILES CC(=O)NCCC[NH2+]CCCC[NH3+]
- 3-aminopropanal [3-ammoniopropanal]: CHEBI:58374; formula C3H8NO, charge 1; SMILES [NH3+]CCC=O
- H2O2 [hydrogen peroxide]: CHEBI:16240; formula H2O2, charge 0; SMILES OO
Reaction SMILES (left to right): CC(=O)NCCC[NH2+]CCCC[NH2+]CCC[NH3+].O=O.[H]O[H]>>CC(=O)NCCC[NH2+]CCCC[NH3+].[H]C(=O)CC[NH3+].[H]OO[H]
Status: approved, chemically balanced.
Cross-references: MetaCyc POLYAMINE-OXIDASE-RXN; KEGG R03899

Literature: PMID:16778015
